Benserazide
Mus musculus, Comparative Toxicogenomics Database, MeSH D001545

Effects on cell and tissue processes:
- Benserazide analog affects the reaction [DNM1L protein affects the reaction [pseudoisocyanine inhibits the reaction [[[Dithionite results in increased reduction of Paraquat] which results in increased cellular response to paraquat] which results in increased uptake of Paraquat]]], in Astrocytes, Cell Line, Tumor (PMID 35511227)
